Aspartate aminotransferase (Aspartate aminotransferase, cytoplasmic isozyme 2, ASP4, UniProt P46646)

Organism: Arabidopsis thaliana
Cofactors: Pyridoxal 5'-phosphate
EC: 2.6.1.1

Reactions catalysed
Oxaloacetate + L-glutamate => 2-Oxoglutarate + aspartate

Function
Important for the metabolism of amino acids and Krebs-cycle related organic acids. In plants, it is involved in nitrogen metabolism and in aspects of carbon and energy metabolism.